# Purine metabolism and pyrimidine metabolism; Hydrolysis of pyrophosphate; Dephosphorylation: reactions of human microbiome metabolites

Source: MiMeDB, the Microbial Metabolites Database

## Reactions (main precursor => main product)
Uridine triphosphate => Uridine 5'-monophosphate; enzyme: Nucleoside triphosphate pyrophosphatase; found in 210 microbes, among them Mycobacterium ulcerans, Mycobacterium smegmatis, Escherichia coli, Mycobacterium bovis, Mycobacterium vanbaalenii, Mycobacterium sp. KMS, Campylobacter jejuni, Prochlorococcus marinus, Mycobacterium sp. JLS, Saccharopolyspora erythraea, Corynebacterium glutamicum, Mycobacterium gilvum, Enterobacter sp. 638, Salinispora tropica, Orientia tsutsugamushi, Synechococcus sp. WH 7803, Legionella pneumophila, Mycobacterium tuberculosis, Nitratiruptor sp. SB155-2, Klebsiella pneumoniae, Rickettsia canadensis, Rickettsia akari, Rickettsia rickettsii, Rickettsia bellii, Salmonella enterica, Acaryochloris marina, Microcystis aeruginosa, Candidatus Desulforudis audaxviator, Mycobacterium marinum, Xylella fastidiosa, Nostoc punctiforme, Helicobacter pylori, Cyanothece sp. PCC 8801, Cyanothece sp. PCC 7424, Escherichia fergusonii, Cyanothece sp. PCC 7425, Mycobacterium leprae, Anaplasma marginale, Rhodococcus erythropolis, Rhodococcus opacus, Corynebacterium aurimucosum, Rickettsia africae, Rickettsia peacockii, Nostoc sp. PCC 7120, Synechocystis sp. PCC 6803, Maricaulis maris, Granulibacter bethesdensis, Hyphomonas neptunium, Synechococcus sp. CC9311, Rhodococcus jostii, Shigella flexneri, Trichodesmium erythraeum, Rhodopseudomonas palustris, Roseobacter denitrificans, Mycobacterium sp. MCS, Myxococcus xanthus, Ruegeria sp. TM1040, Sphingopyxis alaskensis, Nitrobacter hamburgensis, Jannaschia sp. CCS1, Novosphingobium aromaticivorans, Neorickettsia sennetsu, Ehrlichia chaffeensis, Anaplasma phagocytophilum, Synechococcus sp. JA-2-3B'a(2-13), Synechococcus sp. JA-3-3Ab, Rhodospirillum rubrum, Magnetospirillum magneticum, Synechococcus elongatus, Synechococcus sp. CC9605, Synechococcus sp. CC9902, Rhodobacter sphaeroides, Anabaena variabilis, Nitrobacter winogradskyi, Ehrlichia canis, Shigella sonnei, Candidatus Pelagibacter ubique, Corynebacterium jeikeium, Rickettsia felis, Ehrlichia ruminantium, Gluconobacter oxydans, Ruegeria pomeroyi, Zymomonas mobilis, Nocardia farcinica, Rickettsia typhi, Propionibacterium acnes, Leifsonia xyli, Acinetobacter sp. ADP1, Corynebacterium diphtheriae, Mycobacterium avium, Synechococcus sp. WH 8102, Haemophilus ducreyi, Streptomyces avermitilis, Bradyrhizobium japonicum, Thermosynechococcus elongatus, Corynebacterium efficiens, Bifidobacterium longum, Agrobacterium tumefaciens, Rickettsia conorii; source RHEA
Adenosine triphosphate => Adenosine monophosphate; enzyme: Nucleoside triphosphate pyrophosphatase; found in 210 microbes, among them Mycobacterium ulcerans, Mycobacterium smegmatis, Escherichia coli, Mycobacterium bovis, Mycobacterium vanbaalenii, Mycobacterium sp. KMS, Campylobacter jejuni, Prochlorococcus marinus, Mycobacterium sp. JLS, Saccharopolyspora erythraea, Corynebacterium glutamicum, Mycobacterium gilvum, Enterobacter sp. 638, Salinispora tropica, Orientia tsutsugamushi, Synechococcus sp. WH 7803, Legionella pneumophila, Mycobacterium tuberculosis, Nitratiruptor sp. SB155-2, Klebsiella pneumoniae, Rickettsia canadensis, Rickettsia akari, Rickettsia rickettsii, Rickettsia bellii, Salmonella enterica, Acaryochloris marina, Microcystis aeruginosa, Candidatus Desulforudis audaxviator, Mycobacterium marinum, Xylella fastidiosa, Nostoc punctiforme, Helicobacter pylori, Cyanothece sp. PCC 8801, Cyanothece sp. PCC 7424, Escherichia fergusonii, Cyanothece sp. PCC 7425, Mycobacterium leprae, Anaplasma marginale, Rhodococcus erythropolis, Rhodococcus opacus, Corynebacterium aurimucosum, Rickettsia africae, Rickettsia peacockii, Nostoc sp. PCC 7120, Synechocystis sp. PCC 6803, Maricaulis maris, Granulibacter bethesdensis, Hyphomonas neptunium, Synechococcus sp. CC9311, Rhodococcus jostii, Shigella flexneri, Trichodesmium erythraeum, Rhodopseudomonas palustris, Roseobacter denitrificans, Mycobacterium sp. MCS, Myxococcus xanthus, Ruegeria sp. TM1040, Sphingopyxis alaskensis, Nitrobacter hamburgensis, Jannaschia sp. CCS1, Novosphingobium aromaticivorans, Neorickettsia sennetsu, Ehrlichia chaffeensis, Anaplasma phagocytophilum, Synechococcus sp. JA-2-3B'a(2-13), Synechococcus sp. JA-3-3Ab, Rhodospirillum rubrum, Magnetospirillum magneticum, Synechococcus elongatus, Synechococcus sp. CC9605, Synechococcus sp. CC9902, Rhodobacter sphaeroides, Anabaena variabilis, Nitrobacter winogradskyi, Ehrlichia canis, Shigella sonnei, Candidatus Pelagibacter ubique, Corynebacterium jeikeium, Rickettsia felis, Ehrlichia ruminantium, Gluconobacter oxydans, Ruegeria pomeroyi, Zymomonas mobilis, Nocardia farcinica, Rickettsia typhi, Propionibacterium acnes, Leifsonia xyli, Acinetobacter sp. ADP1, Corynebacterium diphtheriae, Mycobacterium avium, Synechococcus sp. WH 8102, Haemophilus ducreyi, Streptomyces avermitilis, Bradyrhizobium japonicum, Thermosynechococcus elongatus, Corynebacterium efficiens, Bifidobacterium longum, Agrobacterium tumefaciens, Rickettsia conorii; source RHEA
Guanosine triphosphate => Guanosine monophosphate; enzyme: Nucleoside triphosphate pyrophosphatase; found in 210 microbes, among them Mycobacterium ulcerans, Mycobacterium smegmatis, Escherichia coli, Mycobacterium bovis, Mycobacterium vanbaalenii, Mycobacterium sp. KMS, Campylobacter jejuni, Prochlorococcus marinus, Mycobacterium sp. JLS, Saccharopolyspora erythraea, Corynebacterium glutamicum, Mycobacterium gilvum, Enterobacter sp. 638, Salinispora tropica, Orientia tsutsugamushi, Synechococcus sp. WH 7803, Legionella pneumophila, Mycobacterium tuberculosis, Nitratiruptor sp. SB155-2, Klebsiella pneumoniae, Rickettsia canadensis, Rickettsia akari, Rickettsia rickettsii, Rickettsia bellii, Salmonella enterica, Acaryochloris marina, Microcystis aeruginosa, Candidatus Desulforudis audaxviator, Mycobacterium marinum, Xylella fastidiosa, Nostoc punctiforme, Helicobacter pylori, Cyanothece sp. PCC 8801, Cyanothece sp. PCC 7424, Escherichia fergusonii, Cyanothece sp. PCC 7425, Mycobacterium leprae, Anaplasma marginale, Rhodococcus erythropolis, Rhodococcus opacus, Corynebacterium aurimucosum, Rickettsia africae, Rickettsia peacockii, Nostoc sp. PCC 7120, Synechocystis sp. PCC 6803, Maricaulis maris, Granulibacter bethesdensis, Hyphomonas neptunium, Synechococcus sp. CC9311, Rhodococcus jostii, Shigella flexneri, Trichodesmium erythraeum, Rhodopseudomonas palustris, Roseobacter denitrificans, Mycobacterium sp. MCS, Myxococcus xanthus, Ruegeria sp. TM1040, Sphingopyxis alaskensis, Nitrobacter hamburgensis, Jannaschia sp. CCS1, Novosphingobium aromaticivorans, Neorickettsia sennetsu, Ehrlichia chaffeensis, Anaplasma phagocytophilum, Synechococcus sp. JA-2-3B'a(2-13), Synechococcus sp. JA-3-3Ab, Rhodospirillum rubrum, Magnetospirillum magneticum, Synechococcus elongatus, Synechococcus sp. CC9605, Synechococcus sp. CC9902, Rhodobacter sphaeroides, Anabaena variabilis, Nitrobacter winogradskyi, Ehrlichia canis, Shigella sonnei, Candidatus Pelagibacter ubique, Corynebacterium jeikeium, Rickettsia felis, Ehrlichia ruminantium, Gluconobacter oxydans, Ruegeria pomeroyi, Zymomonas mobilis, Nocardia farcinica, Rickettsia typhi, Propionibacterium acnes, Leifsonia xyli, Acinetobacter sp. ADP1, Corynebacterium diphtheriae, Mycobacterium avium, Synechococcus sp. WH 8102, Haemophilus ducreyi, Streptomyces avermitilis, Bradyrhizobium japonicum, Thermosynechococcus elongatus, Corynebacterium efficiens, Bifidobacterium longum, Agrobacterium tumefaciens, Rickettsia conorii; source RHEA
Deoxyuridine triphosphate => 2'-Deoxyuridine 5'-phosphate; enzyme: Nucleoside triphosphate pyrophosphatase; found in 210 microbes, among them Mycobacterium ulcerans, Mycobacterium smegmatis, Escherichia coli, Mycobacterium bovis, Mycobacterium vanbaalenii, Mycobacterium sp. KMS, Campylobacter jejuni, Prochlorococcus marinus, Mycobacterium sp. JLS, Saccharopolyspora erythraea, Corynebacterium glutamicum, Mycobacterium gilvum, Enterobacter sp. 638, Salinispora tropica, Orientia tsutsugamushi, Synechococcus sp. WH 7803, Legionella pneumophila, Mycobacterium tuberculosis, Nitratiruptor sp. SB155-2, Klebsiella pneumoniae, Rickettsia canadensis, Rickettsia akari, Rickettsia rickettsii, Rickettsia bellii, Salmonella enterica, Acaryochloris marina, Microcystis aeruginosa, Candidatus Desulforudis audaxviator, Mycobacterium marinum, Xylella fastidiosa, Nostoc punctiforme, Helicobacter pylori, Cyanothece sp. PCC 8801, Cyanothece sp. PCC 7424, Escherichia fergusonii, Cyanothece sp. PCC 7425, Mycobacterium leprae, Anaplasma marginale, Rhodococcus erythropolis, Rhodococcus opacus, Corynebacterium aurimucosum, Rickettsia africae, Rickettsia peacockii, Nostoc sp. PCC 7120, Synechocystis sp. PCC 6803, Maricaulis maris, Granulibacter bethesdensis, Hyphomonas neptunium, Synechococcus sp. CC9311, Rhodococcus jostii, Shigella flexneri, Trichodesmium erythraeum, Rhodopseudomonas palustris, Roseobacter denitrificans, Mycobacterium sp. MCS, Myxococcus xanthus, Ruegeria sp. TM1040, Sphingopyxis alaskensis, Nitrobacter hamburgensis, Jannaschia sp. CCS1, Novosphingobium aromaticivorans, Neorickettsia sennetsu, Ehrlichia chaffeensis, Anaplasma phagocytophilum, Synechococcus sp. JA-2-3B'a(2-13), Synechococcus sp. JA-3-3Ab, Rhodospirillum rubrum, Magnetospirillum magneticum, Synechococcus elongatus, Synechococcus sp. CC9605, Synechococcus sp. CC9902, Rhodobacter sphaeroides, Anabaena variabilis, Nitrobacter winogradskyi, Ehrlichia canis, Shigella sonnei, Candidatus Pelagibacter ubique, Corynebacterium jeikeium, Rickettsia felis, Ehrlichia ruminantium, Gluconobacter oxydans, Ruegeria pomeroyi, Zymomonas mobilis, Nocardia farcinica, Rickettsia typhi, Propionibacterium acnes, Leifsonia xyli, Acinetobacter sp. ADP1, Corynebacterium diphtheriae, Mycobacterium avium, Synechococcus sp. WH 8102, Haemophilus ducreyi, Streptomyces avermitilis, Bradyrhizobium japonicum, Thermosynechococcus elongatus, Corynebacterium efficiens, Bifidobacterium longum, Agrobacterium tumefaciens, Rickettsia conorii; source RHEA
Deoxycytidine 5'-triphosphate => 2'-Deoxycytidine 5'-phosphate; enzyme: Nucleoside triphosphate pyrophosphatase; found in 210 microbes, among them Mycobacterium ulcerans, Mycobacterium smegmatis, Escherichia coli, Mycobacterium bovis, Mycobacterium vanbaalenii, Mycobacterium sp. KMS, Campylobacter jejuni, Prochlorococcus marinus, Mycobacterium sp. JLS, Saccharopolyspora erythraea, Corynebacterium glutamicum, Mycobacterium gilvum, Enterobacter sp. 638, Salinispora tropica, Orientia tsutsugamushi, Synechococcus sp. WH 7803, Legionella pneumophila, Mycobacterium tuberculosis, Nitratiruptor sp. SB155-2, Klebsiella pneumoniae, Rickettsia canadensis, Rickettsia akari, Rickettsia rickettsii, Rickettsia bellii, Salmonella enterica, Acaryochloris marina, Microcystis aeruginosa, Candidatus Desulforudis audaxviator, Mycobacterium marinum, Xylella fastidiosa, Nostoc punctiforme, Helicobacter pylori, Cyanothece sp. PCC 8801, Cyanothece sp. PCC 7424, Escherichia fergusonii, Cyanothece sp. PCC 7425, Mycobacterium leprae, Anaplasma marginale, Rhodococcus erythropolis, Rhodococcus opacus, Corynebacterium aurimucosum, Rickettsia africae, Rickettsia peacockii, Nostoc sp. PCC 7120, Synechocystis sp. PCC 6803, Maricaulis maris, Granulibacter bethesdensis, Hyphomonas neptunium, Synechococcus sp. CC9311, Rhodococcus jostii, Shigella flexneri, Trichodesmium erythraeum, Rhodopseudomonas palustris, Roseobacter denitrificans, Mycobacterium sp. MCS, Myxococcus xanthus, Ruegeria sp. TM1040, Sphingopyxis alaskensis, Nitrobacter hamburgensis, Jannaschia sp. CCS1, Novosphingobium aromaticivorans, Neorickettsia sennetsu, Ehrlichia chaffeensis, Anaplasma phagocytophilum, Synechococcus sp. JA-2-3B'a(2-13), Synechococcus sp. JA-3-3Ab, Rhodospirillum rubrum, Magnetospirillum magneticum, Synechococcus elongatus, Synechococcus sp. CC9605, Synechococcus sp. CC9902, Rhodobacter sphaeroides, Anabaena variabilis, Nitrobacter winogradskyi, Ehrlichia canis, Shigella sonnei, Candidatus Pelagibacter ubique, Corynebacterium jeikeium, Rickettsia felis, Ehrlichia ruminantium, Gluconobacter oxydans, Ruegeria pomeroyi, Zymomonas mobilis, Nocardia farcinica, Rickettsia typhi, Propionibacterium acnes, Leifsonia xyli, Acinetobacter sp. ADP1, Corynebacterium diphtheriae, Mycobacterium avium, Synechococcus sp. WH 8102, Haemophilus ducreyi, Streptomyces avermitilis, Bradyrhizobium japonicum, Thermosynechococcus elongatus, Corynebacterium efficiens, Bifidobacterium longum, Agrobacterium tumefaciens, Rickettsia conorii; source RHEA
Deoxyadenosine triphosphate => Deoxyadenosine monophosphate; enzyme: Nucleoside triphosphate pyrophosphatase; found in 210 microbes, among them Mycobacterium ulcerans, Mycobacterium smegmatis, Escherichia coli, Mycobacterium bovis, Mycobacterium vanbaalenii, Mycobacterium sp. KMS, Campylobacter jejuni, Prochlorococcus marinus, Mycobacterium sp. JLS, Saccharopolyspora erythraea, Corynebacterium glutamicum, Mycobacterium gilvum, Enterobacter sp. 638, Salinispora tropica, Orientia tsutsugamushi, Synechococcus sp. WH 7803, Legionella pneumophila, Mycobacterium tuberculosis, Nitratiruptor sp. SB155-2, Klebsiella pneumoniae, Rickettsia canadensis, Rickettsia akari, Rickettsia rickettsii, Rickettsia bellii, Salmonella enterica, Acaryochloris marina, Microcystis aeruginosa, Candidatus Desulforudis audaxviator, Mycobacterium marinum, Xylella fastidiosa, Nostoc punctiforme, Helicobacter pylori, Cyanothece sp. PCC 8801, Cyanothece sp. PCC 7424, Escherichia fergusonii, Cyanothece sp. PCC 7425, Mycobacterium leprae, Anaplasma marginale, Rhodococcus erythropolis, Rhodococcus opacus, Corynebacterium aurimucosum, Rickettsia africae, Rickettsia peacockii, Nostoc sp. PCC 7120, Synechocystis sp. PCC 6803, Maricaulis maris, Granulibacter bethesdensis, Hyphomonas neptunium, Synechococcus sp. CC9311, Rhodococcus jostii, Shigella flexneri, Trichodesmium erythraeum, Rhodopseudomonas palustris, Roseobacter denitrificans, Mycobacterium sp. MCS, Myxococcus xanthus, Ruegeria sp. TM1040, Sphingopyxis alaskensis, Nitrobacter hamburgensis, Jannaschia sp. CCS1, Novosphingobium aromaticivorans, Neorickettsia sennetsu, Ehrlichia chaffeensis, Anaplasma phagocytophilum, Synechococcus sp. JA-2-3B'a(2-13), Synechococcus sp. JA-3-3Ab, Rhodospirillum rubrum, Magnetospirillum magneticum, Synechococcus elongatus, Synechococcus sp. CC9605, Synechococcus sp. CC9902, Rhodobacter sphaeroides, Anabaena variabilis, Nitrobacter winogradskyi, Ehrlichia canis, Shigella sonnei, Candidatus Pelagibacter ubique, Corynebacterium jeikeium, Rickettsia felis, Ehrlichia ruminantium, Gluconobacter oxydans, Ruegeria pomeroyi, Zymomonas mobilis, Nocardia farcinica, Rickettsia typhi, Propionibacterium acnes, Leifsonia xyli, Acinetobacter sp. ADP1, Corynebacterium diphtheriae, Mycobacterium avium, Synechococcus sp. WH 8102, Haemophilus ducreyi, Streptomyces avermitilis, Bradyrhizobium japonicum, Thermosynechococcus elongatus, Corynebacterium efficiens, Bifidobacterium longum, Agrobacterium tumefaciens, Rickettsia conorii; source RHEA
2'-Deoxyguanosine 5'-triphosphate => 2'-Deoxyguanosine 5'-monophosphate; enzyme: Nucleoside triphosphate pyrophosphatase; found in 210 microbes, among them Mycobacterium ulcerans, Mycobacterium smegmatis, Escherichia coli, Mycobacterium bovis, Mycobacterium vanbaalenii, Mycobacterium sp. KMS, Campylobacter jejuni, Prochlorococcus marinus, Mycobacterium sp. JLS, Saccharopolyspora erythraea, Corynebacterium glutamicum, Mycobacterium gilvum, Enterobacter sp. 638, Salinispora tropica, Orientia tsutsugamushi, Synechococcus sp. WH 7803, Legionella pneumophila, Mycobacterium tuberculosis, Nitratiruptor sp. SB155-2, Klebsiella pneumoniae, Rickettsia canadensis, Rickettsia akari, Rickettsia rickettsii, Rickettsia bellii, Salmonella enterica, Acaryochloris marina, Microcystis aeruginosa, Candidatus Desulforudis audaxviator, Mycobacterium marinum, Xylella fastidiosa, Nostoc punctiforme, Helicobacter pylori, Cyanothece sp. PCC 8801, Cyanothece sp. PCC 7424, Escherichia fergusonii, Cyanothece sp. PCC 7425, Mycobacterium leprae, Anaplasma marginale, Rhodococcus erythropolis, Rhodococcus opacus, Corynebacterium aurimucosum, Rickettsia africae, Rickettsia peacockii, Nostoc sp. PCC 7120, Synechocystis sp. PCC 6803, Maricaulis maris, Granulibacter bethesdensis, Hyphomonas neptunium, Synechococcus sp. CC9311, Rhodococcus jostii, Shigella flexneri, Trichodesmium erythraeum, Rhodopseudomonas palustris, Roseobacter denitrificans, Mycobacterium sp. MCS, Myxococcus xanthus, Ruegeria sp. TM1040, Sphingopyxis alaskensis, Nitrobacter hamburgensis, Jannaschia sp. CCS1, Novosphingobium aromaticivorans, Neorickettsia sennetsu, Ehrlichia chaffeensis, Anaplasma phagocytophilum, Synechococcus sp. JA-2-3B'a(2-13), Synechococcus sp. JA-3-3Ab, Rhodospirillum rubrum, Magnetospirillum magneticum, Synechococcus elongatus, Synechococcus sp. CC9605, Synechococcus sp. CC9902, Rhodobacter sphaeroides, Anabaena variabilis, Nitrobacter winogradskyi, Ehrlichia canis, Shigella sonnei, Candidatus Pelagibacter ubique, Corynebacterium jeikeium, Rickettsia felis, Ehrlichia ruminantium, Gluconobacter oxydans, Ruegeria pomeroyi, Zymomonas mobilis, Nocardia farcinica, Rickettsia typhi, Propionibacterium acnes, Leifsonia xyli, Acinetobacter sp. ADP1, Corynebacterium diphtheriae, Mycobacterium avium, Synechococcus sp. WH 8102, Haemophilus ducreyi, Streptomyces avermitilis, Bradyrhizobium japonicum, Thermosynechococcus elongatus, Corynebacterium efficiens, Bifidobacterium longum, Agrobacterium tumefaciens, Rickettsia conorii; source RHEA